MNXR148567: alkylglycerol kinase

Reaction: ATP (MNXM3) + 1-O-(1,2-saturated-alkyl)-sn-glycerol (MNXM728900) = ADP (MNXM40333) + a 1-alkyl-sn-glycerol 3-phosphate (MNXM730105)
Not balanced or not checked.
Compounds:
- ATP (MNXM3; chebi:30616), C10H12N5O13P3, charge -4, SMILES NC1=NC=NC2=C1N=CN2[C@@H]1O[C@H](COP(=O)([O-])OP(=O)([O-])OP(=O)([O-])[O-])[C@@H](O)[C@H]1O
- 1-O-(1,2-saturated-alkyl)-sn-glycerol (MNXM728900; chebi:83957), C4H9O3*, charge 0, SMILES [*]COC[C@@H](O)CO
- ADP (MNXM40333; chebi:456216), C10H12N5O10P2, charge -3, SMILES NC1=NC=NC2=C1N=CN2[C@@H]1O[C@H](COP(=O)([O-])OP(=O)([O-])[O-])[C@@H](O)[C@H]1O
- a 1-alkyl-sn-glycerol 3-phosphate (MNXM730105; metacycM:1-Alkyl-sn-glycerol-3-phosphates), C4H8O6P*, charge -2, SMILES [*]COC[C@@H](O)COP(=O)([O-])[O-]
EC numbers: 2.7.1.93 (alkylglycerol kinase)

The same reaction in each source database:
- MetaCyc ALKYLGLYCEROL-KINASE-RXN: 1-O-alkyl-sn-glycerol + ATP => a 1-alkyl-sn-glycerol 3-phosphate + ADP + H+
